Glucoalyssin
KEGG compound C08400
Also called: 5-Methylsulfinylpentyl glucosinolate

[Properties]
  Formula: C13H25NO10S3
  Exact mass: 451.0641
  Mol weight: 451.54

[Classification]
  Phytochemical compounds > Amino acid related compounds > Glucosinolates > Glucosinolates derived from methionine

[Cross-references]
  CAS: 499-37-6
  PubChem: 10596
  KNApSAcK: C00007345
  NIKKAJI: J398.666G
